ABL1 (ABL proto-oncogene 1, non-receptor tyrosine kinase)
Bos taurus, PhosphoSitePlus kinase-substrate dataset

Notation: residue and position, then seven residues on each side, with modifiable residues in lower case

Substrates (2):
- PIK3R1 (phosphoinositide-3-kinase regulatory subunit 1): Y368 STKMHGDyTLTLRKG in SH2 (in vitro, human kinase)
- WASL (WASP like actin nucleation promoting factor): Y256 RETSKVIyDFIEKTG in PBD (in vivo and in vitro, human kinase); Y175 EITTNRFyGPQINNI (in vivo and in vitro, human kinase)
